Organism: Escherichia coli
Category: Protein Pathway / Gene Regulatory; Cellular Response

Description:
The metY-rimP-nusA-infB-rfbA-truB-rpsO-pnp operon in E. coli contains eight genes involved in the 30S ribosome subunit formation, as well as transcription, translation and tRNA formation. The operon can be activated by DNA-binding protein Fis, which binds to the promoter region and activates transcription of the operon. The operon can also be inactivated by either cAMP-activated global transcriptional regulator CRP or an arginine repressor. When cAMP binds to CRP, it activates it, allowing it to bind to the promoter region, preventing transcription of the operon. Similarly, L-arginine can form a complex with six subunits of the ArgR protein, forming an arginine repressor that binds to and inhibits the transcription of the operon. This operon also has multiple terminators, and if they are formed under certain conditions, can prevent the rest of the operon from being transcribed. The first gene in the operon, metY, encodes a tRNA molecule with the anticodon CAU, which corresponds to the amino acid methionine. The second gene, rimP, encodes the ribosome maturation factor RimP, which is involved in the maturation of the 30S ribosomal subunit. The third gene, nusA, encodes the transcription termination/antitermination protein NusA, which is involved in the termination and antitermination of transcription, as well as having a role in response to DNA damage. The fourth gene, infB, encodes the translation initiation factor IF-2, which is a protein essential for the initiation of protein synthesis, as it ensures the proper binding of N-Formomethionine (fMet), a methionine molecule with a formyl group added to its amino group which is necessary for the initiation of protein synthesis in bacteria. The fifth gene, rbfA, encodes a 30S ribosome-binding factor which is involved in the maturation of the ribosomal 30S subunit. The sixth gene, truB, encodes tRNA pseudouridine synthase B, which synthesizes pseudouridine, which is present in tRNA of E. coli, and allows it to be more thermally stable. The seventh gene, rpsO, encodes the 30S ribosomal protein S15, a protein that makes up the ribosomal 30S subunit, and it directly binds to the 16S rRNA, another component of the 30S subunit and a region widely studied in bacteria. The final gene in the operon, pnp, encodes polyribonucleutode nucleotidyltransferase, an enzyme that degrades mRNA, and is also involved in the maturation and degradation of tRNA.

Proteins:
DNA-directed RNA polymerase subunit beta (rpoB, P0A8V2); DNA-directed RNA polymerase subunit beta' (rpoC, P0A8T7); RNA polymerase, sigma 70 (sigma D) factor (rpoD, P00579); DNA-directed RNA polymerase subunit alpha (rpoA, P0A7Z4)

Reactions and transport:
1. RNA polymerase sigma 70 (rpoC, rpoB, rpoA, rpoD) => RNA polymerase sigma 70 (rpoC, rpoB, rpoA, rpoD) (the change is not specified)
2. RNA polymerase sigma 70 (rpoC, rpoB, rpoA, rpoD) => Promoter + RNA polymerase sigma 70 (rpoC, rpoB, rpoA, rpoD)

References:
PMID 3007765, PMID 11142385, PMID 2849753, PMID 9278503, PMID 6394953, PMID 6382163, PMID 3005122, PMID 2432069, PMID 2835774, PMID 2837762, PMID 1459953, PMID 6280141, PMID 6280140, PMID 3116542, PMID 3149585

Pathway: Operon: Ribosomal Protein rpsO (SMP0002224, PW002292)